Caption: The putative model of anthocyanin and butein synthesis in MJOr and MJY. For simplicity, the 3′ hydroxylation pathway is abbreviated. (A) The model for MJOr. DvIVS can function, then DvCHS1, DvF3H, DvDFR, and DvANS are activated, and anthocyanidin, flavone, and butein are synthesized. (B) The model for MJY. Because of Tdv1 insertion, only truncated DvIVS mRNA is expressed and transcriptional regulation cannot function. Although DvCHS1, DvF3H, DvDFR, and DvANS are not activated, DvCHS2 and DvCHI are not affected by DvIVS, resulting in accumulation of flavone and butein.
Paper: A bHLH transcription factor, DvIVS, is involved in regulation of anthocyanin synthesis in dahlia (Dahlia variabilis). Sho Ohno, et al. J Exp Bot. 2011 Oct;62(14):5105-5116. PMC3193017, F6
Pathway figure: The putative model of anthocyanin and butein synthesis in MJOr and MJY
